Organism: Mus musculus
Source: TRRUST v2
Content: regulatory links found by sentence-based text mining and checked by hand

Activated targets (2):
- Mef2c (myocyte enhancer factor 2C): PMID 15843409
- Nkx2-5 (NK2 homeobox 5): PMID 15843409

Repressed targets (2):
- Nppa (natriuretic peptide type A): PMID 14978031
- Tbx2 (T-box 2): PMID 19661464

Transcription factor: Tbx20 (T-box 20)
